Relations of Homo sapiens GZMB in Comparative Toxicogenomics Database, through Pathway Commons
Pathway Commons computed the links between genes from records about chemicals. Many just mean that two genes share a chemical or a treatment in the cited papers.

GZMB has its expression controlled by IL2 [PMID 16585578, 19446661]; TGFB1 [PMID 20145137].
GZMB has its state changed by IL2; MIR21 [PMID 35967413]; SLC28A1 [PMID 19139132, 19394699].
GZMB is affected by 2,3,7,8-tetrachlorodibenzodioxine [PMID 26290441, 27783946]; 5-azacytidine [PMID 19394699]; Delta(9)-tetrahydrocannabinol [PMID 32103029]; all-trans-retinoic acid [PMID 17107666]; bortezomib [PMID 20977926]; carbamazepine [PMID 29644860]; dichlorvos [PMID 18063463]; diuron [PMID 35967413]; ethambutol [PMID 27933861]; fulvestrant [PMID 20145137]; gold molecular entity [PMID 34973136]; nickel atom [PMID 25583101]; phorbol 13-acetate 12-myristate [PMID 20883105]; poly(I:C) [PMID 23618096]; rifampicin [PMID 27933861]; sirolimus [PMID 16477233]; tamoxifen [PMID 20145137]; ziram [PMID 21859362, 22038140]; zoledronic acid [PMID 19446661].